Relations of Homo sapiens CCDC26 in Comparative Toxicogenomics Database, through Pathway Commons
Gene-to-gene relations here were derived automatically, often by joining two papers through a shared chemical. They need not mean that one gene acts on the other.

CCDC26 is affected by CGP 52608 [PMID 28238834]; benzo[a]pyrene [PMID 22316170]; propofol [PMID 35238236].
CCDC26 is in a complex with RORA.